ammonia assimilation cycle I

Organism: Arabidopsis thaliana
Source: AraCyc PMN 17

Reaction steps:
[L-glutamine biosynthesis I]
1. ammonium + L-glutamate + ATP => H+ + L-glutamine + ADP + phosphate (EC 6.3.1.2; GLUTAMINESYN-RXN)
   enzyme: glutamine synthetase, encoded by GLN1;2 (AT1G66200.3)
   enzyme: glutamate-ammonia ligase, encoded by GLN1;5 (AT1G48470); located in cytosol
[L-glutamate biosynthesis IV]
2. L-glutamine + 2-oxoglutarate + NADH + H+ => 2 L-glutamate + NAD+ (EC 1.4.1.14; GLUTAMATE-SYNTHASE-NADH-RXN)
   enzyme: glutamate synthase (NADH), encoded by AT5G53460

Genes (8): GSR2, GLN1;5, GLT1, GS2, GLN1;4, GLN1.3, GSR 1, NodGS

Identifier: PWY-6963
Pathway class: Ammonia Assimilation
Part of: superpathway of ammonia assimilation (plants)
Sub-pathways: L-glutamine biosynthesis I; L-glutamate biosynthesis IV
